A compound

Properties
Formula: C14H13Cl2N2O2PS
Exact mass: 373.9812
Mol weight: 375.21

Classification
Pesticides > Obsolete pesticides > Rodenticides > Others

Name of this compound: Phosacetim
KEGG compound C19140

Cross-references
CAS: 4104-14-7
PubChem: 124489812
ChEBI: 82260
